Organism: Rattus norvegicus
Source: CORUM
Purification: far western blotting; coimmunoprecipitation
Reference: PMID 6303162

Subunits (13):
- Cox7a2 (cytochrome c oxidase subunit 7A2): Cytochrome c oxidase subunit 7A2, mitochondrial
- Mtco2: Cytochrome c oxidase subunit 2
- Cox6b1 (cytochrome c oxidase subunit 6B1): Cytochrome c oxidase subunit 6B1
- Cox7c (cytochrome c oxidase subunit 7C): Cytochrome c oxidase subunit 7C, mitochondrial
- Cox6a1 (cytochrome c oxidase subunit 6A1): Cytochrome c oxidase subunit 6A1, mitochondrial
- Cox7b (cytochrome c oxidase subunit 7B): Cytochrome c oxidase subunit 7B, mitochondrial
- Cox6c-ps1 (cytochrome c oxidase subunit VIc, pseudogene): Cytochrome c oxidase subunit 6C-1
- Cox8a (cytochrome c oxidase subunit 8A): Cytochrome c oxidase subunit 8A, mitochondrial
- Mtco3: Cytochrome c oxidase subunit 3
- Cox4i1 (cytochrome c oxidase subunit 4i1): Cytochrome c oxidase subunit 4 isoform 1, mitochondrial
- Cox5b (cytochrome c oxidase subunit 5B): Cytochrome c oxidase subunit 5B, mitochondrial
- Cox5a (cytochrome c oxidase subunit 5A): Cytochrome c oxidase subunit 5A, mitochondrial
- Mtco1: Cytochrome c oxidase subunit 1

Complex: Cytochrome c oxidase, mitochondrial
Cytochrome oxidase (COX) is the fourth complex ofthe mitochondrial respiratory chain. It transfers electrons fromferrocytochrome c to molecular oxygen.
Synonyms: Cytochrome c oxidase (EC 1.9.3.1), mitochondrial; Complex IV; COX
Functions: generation of precursor metabolites and energy; aerobic respiration; protein binding; hydrogen transport; respiratory electron transport chain; mitochondrial inner membrane
